Epidermal growth factor receptor signaling pathway 2 (Mouse)
GO-CAM causal activity model. Organism: Mus musculus.
Sourced from: gomodel:R-HSA-177929
Gene products: Adam17, Egfr, Mep1a, Tgfa

Activities in causal order:
1. metallodipeptidase activity, enabled by Mep1a [PMID 22923609]
   occurs in: plasma membrane [PMID 22923609]
   part of: signaling receptor ligand precursor processing [PMID 22923609]
   is causally upstream of, positive effect (+) step 3 (Tgfa receptor ligand activity) [PMID 22923609]
2. metallodipeptidase activity, enabled by Adam17 [PMID 14993236]
   occurs in: plasma membrane [PMID 14993236]
   part of: signaling receptor ligand precursor processing [PMID 14993236]
   is causally upstream of, positive effect (+) step 3 (Tgfa receptor ligand activity) [PMID 14993236]
3. receptor ligand activity, enabled by Tgfa [PMID 7752576]
   occurs in: extracellular region [PMID 7752576]
   part of: epidermal growth factor receptor signaling pathway [PMID 7752576]
   directly positively regulates (+) step 4 (Egfr transmembrane receptor protein tyrosine kinase activity) [PMID 7752576]
4. transmembrane receptor protein tyrosine kinase activity, enabled by Egfr [PMID 7752576]
   occurs in: plasma membrane [PMID 7752576]
   part of: epidermal growth factor receptor signaling pathway [PMID 7752576]